Regulon: MalR regulon
Species: Streptococcus equi subsp. zooepidemicus MGCS10565
Database: RegPrecise 3
Biological process: Maltose utilization; Maltodextrin utilization
Effector: Maltose
Regulator family: LacI
Regulator locus tag: Sez_1784, Sez_1256
Regulog: MalR - Streptococcaceae
Regulator type: Transcription factor
Regulation mode: repressor
Size: 10 genes in 6 operons
Method: comparative genomics reconstruction; positions are relative to the first gene's start codon

Regulated operons:
Operon dexB
  Site: AAATGCAAGCGATTGCGCTA at -126 (score 5.8)
  dexB (Sez_1771): Glucan 1,6-alpha-glucosidase (EC 3.2.1.70)
Operon ptsG-rgfB
  Site: AAGCGCAAACGTTTGCGTTA at -108 (score 6.1)
  ptsG (Sez_1783): PTS system glucose-specific EIICBA component (EC 2.7.1.69)
  rgfB (Sez_1782): Exodeoxyribonuclease III (EC 3.1.11.2)
Operon malR
  Site: TTATGCAACCGCTTGCAGAA at -210 (score 5.8)
  malR (Sez_1256): Maltose utilization transcriptional regulator MalR, LacI family
Operon pulA
  Site: CAAAGAAAACGATTGCACTA at -77 (score 5.2)
  pulA (Sez_0820): Pullulanase (EC 3.2.1.41)
Operon malM-malP
  Site: TTGCGCAAACGGTTGCGTTA at -84 (score 6.1)
  malM (Sez_1255): 4-alpha-glucanotransferase (amylomaltase) (EC 2.4.1.25)
  malP (Sez_1254): Maltodextrin phosphorylase (EC 2.4.1.1)
Operon malE-malF-malG
  Site: TTCTGCAAGCGGTTGCATAA at -58 (score 6)
  malE (Sez_1257): Maltose/maltodextrin ABC transporter, substrate-binding protein
  malF (Sez_1258): Maltose/maltodextrin ABC transporter, permease protein 1
  malG (Sez_1259): Maltose/maltodextrin ABC transporter, permease protein 2
